AMP biosynthesis via de novo pathway in Triticum aestivum (Wheat)

Class: Purine metabolism

Sub-pathway: AMP from IMP
Step 1 of 2: Adenylosuccinate synthetase, chloroplastic, UniProt O24396, EC 6.3.4.4
  IMP + L-aspartate + GTP = N(6)-(1,2-dicarboxyethyl)-AMP + GDP + phosphate + 2 H(+) [RHEA:15753]
  Cofactors: Mg(2+)
  Location: Plastid, chloroplast
  Evidence for the pathway: by sequence model
